fatty acid biosynthesis initiation (plant mitochondria)

Organism: Arabidopsis thaliana
Source: AraCyc PMN 17

Identifier: PWY-6799
Pathway class: Fatty Acid Biosynthesis Initiation
References: PMID 14660674, 10671542, 2137086, 12972648

Summary:
Supporting evidence for this pathway in Arabidopsis thaliana col: Enzyme(s) that catalyzes one or more of the key reactions in this pathway were predicted in Arabidopsis thaliana col. Summary from MetaCyc: In plants, the major site for fatty acid biosynthesis is plastids. However it is known that mitochondria of eukaryotes are also capable of de novo fatty acid biosynthesis. For example, synthesis of fatty acyl-ACP from labeled malonate was detected in isolated mitochondria from pea [PMID 10671542], and from Neurospora [PMID 2137086]. The plant mitochondrial pathway differs from the plastidic pathway. First, in the mitochondrial pathway, malonate, not acetyl-CoA, is the sole precursor of fatty acids, although the source of malonate is still poorly understood [PMID 10671542]. Second, malonyl-ACP serves as both the primer and donor substrates for de novo fatty acid synthesis [PMID 14660674]. Third, there is only one condensing enzyme involved in the mitochondrial pathway. In contrast to the three condensing enzymes in the plastids, KASIII, KASI and KASII, where each carry out the initial condensation, elongation from C4 to C16, and the elongation from C16 to C18 reactions, respectively, the mitochondrial condensing enzyme carries out both the priming and all the elongating reactions [PMID 14660674]. The biological role of the mitochondrial pathway is not entirely clear. One role is to provide octanoyl-ACP for the biosynthesis of lipoate, an important sulfur-containing cofactor of a number of enzymes such as glycine decarboxylase complex and pyruvate dehydrogenase [PMID 10671542]. Another role is likely to provide fatty acyl chains for the synthesis of cardiolipin, a lipid unique to mitochondrial membranes. The pathway does not appear to operate in grasses (Poaceae) [PMID 12972648].

Reactions in order:
1. malonate + coenzyme A + ATP => malonyl-CoA + AMP + pyrophosphate (EC 6.2.1.76; RXN-12359)
   enzyme: malonate--CoA ligase, encoded by AT3G16170
2. malonyl-CoA + a soluble [acyl-carrier protein] => coenzyme A + a malonyl-[acp] (EC 2.3.1.39; MALONYL-COA-ACP-TRANSACYL-RXN)
   enzyme: [acyl-carrier-protein] S-malonyltransferase, encoded by AT2G30200
3. malonate + a soluble [acyl-carrier protein] + ATP => a malonyl-[acp] + AMP + pyrophosphate (EC 6.2.1; RXN-12360)
   no enzyme is linked to this step in the database
4. 2 malonyl-[acp] + 2 H+ => an acetoacetyl-[acp] + 2 CO2 + a soluble [acyl-carrier protein] (EC 2.3.1; RXN-12361)
   enzyme: β-ketoacyl-ACP synthase, encoded by AT2G04540; inhibited by cerulenin
   follows step 2

Genes (3): AAE13, EMB3147, AT2G04540
